# flavanone lyase (decyclizing)
KEGG reaction R07990

## Equation
Pinocembrin chalcone <=> Pinocembrin

## Compounds
  Pinocembrin (C09827, C15H12O4)
  Pinocembrin chalcone (C16404, C15H12O4)

## Substrate-product pairs
  Pinocembrin / Pinocembrin chalcone (RC00718)

## Pathways
  Flavonoid biosynthesis (map00941)

## Enzymes
  chalcone isomerase (EC 5.5.1.6)

## Orthologs
  chalcone isomerase (K01859): Arabidopsis TT5, CHIL, AT5G66220
